MNXR170591: reaction in the MetaNetX namespace

Reaction: all-trans-18-hydroxyretinoate (MNXM10629) + oxidized [NADPH--hemoprotein reductase] (MNXM1090406) + H2O (WATER) = reduced [NADPH--hemoprotein reductase] (MNXM1090405) + all-trans-retinoate (MNXM1364381) + O2 (MNXM735438)
Not balanced or not checked.
Compounds:
- all-trans-18-hydroxyretinoate (MNXM10629; chebi:139258), C20H27O3, charge -1, SMILES CC(/C=C/C1=C(CO)CCCC1(C)C)=C\C=C\C(C)=C\C(=O)[O-]
- oxidized [NADPH--hemoprotein reductase] (MNXM1090406; rheaG:11965)
- H2O (WATER; mnx:WATER), H2O, charge 0, SMILES [H]O[H]
- reduced [NADPH--hemoprotein reductase] (MNXM1090405; rheaG:11964)
- all-trans-retinoate (MNXM1364381; chebi:35291), C20H27O2, charge -1, SMILES CC1=C(/C=C/C(C)=C/C=C/C(C)=C/C(=O)[O-])C(C)(C)CCC1
- O2 (MNXM735438; chebi:15379), O2, charge 0, SMILES O=O

The same reaction in each source database:
- Rhea 55856: all-trans-retinoate + reduced [NADPH--hemoprotein reductase] + O2 = all-trans-18-hydroxyretinoate + oxidized [NADPH--hemoprotein reductase] + H2O + H(+)
